Soyasapogenol B <=> Soyasaponin I
KEGG reaction R06500

[Equation]
Soyasapogenol B <=> Soyasaponin I

[Compounds]
* Soyasapogenol B (C08980, C30H50O3)
* Soyasaponin I (C08983, C48H78O18)

[Comment]
* Soyasapogenol B glucuronosyltransferase and two glycosyltransferases
* three-step reaction (see R09636+R09753+R09754)
